Ortholog: aquaporin-5
KEGG ortholog K09867
Symbol: AQP5

Pathways
  Salivary secretion (map04970)

Diseases
  Palmoplantar keratoderma, Bothnian type (H02266)

Functional classification
  KEGG Orthology (KO) > Brite Hierarchies > Protein families: signaling and cellular processes > Transporters
  Transporters > Other transporters > Aquaporins and small neutral solute transporters > Aquaporins

Genes in model organisms
  Homo sapiens (human): AQP5
  Mus musculus (house mouse): Aqp5
  Rattus norvegicus (rat): Aqp5

Cross-references
  GO: 0015250
  TC: 1.A.8

References
  Lee MD et al. The human Aquaporin-5 gene. Molecular characterization and chromosomal localization. J Biol Chem 271:8599-604 (1996) PMID:8621489
  Ishibashi K et al. Aquaporin water channels in mammals. Clin Exp Nephrol 13:107-17 (2009) doi:10.1007/s10157-008-0118-6
